Plant-Ceramides-I (cpd27879) in ModelSEED biochemistry

formula C19H38NO3R, charge 0; SMILES *C(=O)N[C@@H](CO)[C@H](O)CCCCCCCCCCCCCCC

MetaCyc Plant-Ceramides-I

Formed in:
- Sphinganine + Fatty-Acyl-CoA <=> CoA + H+ + Plant-Ceramides-I (rxn24441, EC 2.3.1.-)
Consumed in:
- Plant-Ceramides-I + UDP-GLUCOSE <=> UDP + H+ + Glucosyl-Ceramides (rxn24443, EC 2.4.1.80)
- L-1-phosphatidyl-inositols + Plant-Ceramides-I <=> 1,2-Diacyl-sn-glycerol + Inositolphosphoryl-Ceramides (rxn24445)
- Plant-Ceramides-I <=> Plant-Ceramides-II (rxn24447)
- NADH-P-OR-NOP + Plant-Ceramides-I <=> H2O + NAD-P-OR-NOP + Plant-Ceramides-III (rxn24448)
- ATP + Plant-Ceramides-I <=> ADP + H+ + Plant-Ceramide-Phosphate (rxn24451, EC 2.7.1.138)
- O-Glucosylsterols + Plant-Ceramides-I <=> Glucosyl-Ceramides + Sterols (rxn24452, EC 2.4.1.-)